oxodiperoxo(pyridine-2-carboxylate)vanadate(V)
Mus musculus, Comparative Toxicogenomics Database, MeSH C119540

Oxodiperoxo(pyridine-2-carboxylate)vanadate(V) results in increased expression of protein:
- Nos2 (PMID 11009089)
